MNXR182273: RXN-7763.c.metaexp.GDP_GTP

Reaction: GDP + phytyl diphosphate = GTP + phytyl phosphate
Mass and charge balanced.
Compounds:
- GDP (MNXM1103285; chebi:58189), C10H12N5O11P2, charge -3, SMILES NC1=NC2=C(N=CN2[C@@H]2O[C@H](COP(=O)([O-])OP(=O)([O-])[O-])[C@@H](O)[C@H]2O)C(=O)N1
- phytyl diphosphate (MNXM741281; chebi:75434), C20H39O7P2, charge -3, SMILES C/C(=C\COP(=O)([O-])OP(=O)([O-])[O-])CCC[C@H](C)CCC[C@H](C)CCCC(C)C
- GTP (MNXM1103553; chebi:37565), C10H12N5O14P3, charge -4, SMILES NC1=NC2=C(N=CN2[C@@H]2O[C@H](COP(=O)([O-])OP(=O)([O-])OP(=O)([O-])[O-])[C@@H](O)[C@H]2O)C(=O)N1
- phytyl phosphate (MNXM12689; chebi:75483), C20H39O4P, charge -2, SMILES C/C(=C\COP(=O)([O-])[O-])CCC[C@H](C)CCC[C@H](C)CCCC(C)C
EC numbers: 2.7.4.-

The same reaction in each source database:
- ModelSEED rxn37299 (RXN-7763.c.metaexp.GDP_GTP): GTP + H+ + phytolmonophosphate = GDP + Phytyl diphosphate
- ModelSEED rxn37309 (RXN-7763.d.metaexp.GDP_GTP): GTP + H+ + phytolmonophosphate = GDP + Phytyl diphosphate
- ModelSEED rxn37319 (RXN-7763.e.metaexp.GDP_GTP): GTP + H+ + phytolmonophosphate = GDP + Phytyl diphosphate
